Proposed signaling pathways leading to ET-1-induced sustained vasoconstriction of the renal afferent arteriole
Highly sensitive myosin phosphorylation analysis in the renal afferent arteriole. Kosuke Takeya. J Smooth Muscle Res. 2016;52:45-55. PMC5137254, F5

Proposed signaling pathways leading to ET-1-induced sustained vasoconstriction of the renal afferent arteriole. ET-1, acting via ETA receptors, triggers an increase in cytosolic free Ca2+ concentration ([Ca2+]i), largely through Ca2+ entry via voltage-gated Ca2+ channels (Cav), leading to binding of Ca2+ to calmodulin (CaM), activation of myosin light chain kinase (MLCK), phosphorylation of LC20 at Ser19 and cross-bridge cycling. Activation of ETA receptors also induces inhibition of myosin light chain phosphatase (MLCP) via activation of the Rho-associated kinase (ROCK) pathway, leading to increased LC20 phosphorylation at Ser19 due to the increase in MLCK: MLCP activity ratio. MLCP inhibition unmasks basal activity of integrin-linked kinase (ILK) and/or zipper-interacting protein kinase (ZIPK) that phosphorylate LC20 at both Thr18 and Ser19. Activation of ETB receptors in the vascular smooth muscle cells leads to activation of ILK and/or ZIPK (or possibly other kinase(s) capable of phosphorylating LC20 at Thr18 and Ser19). The rapid increase in Ser19 phosphorylation accounts for the initial phase of the contractile response to ET-1, while the slower diphosphorylation at Thr18 and Ser19, associated with reduced rates of LC20 dephosphorylation and relaxation (), can account for the sustained contractile response to ET-1 and prolonged contraction that occurs following removal of the stimulus. This figure was originally published in Kidney International. Takeya K et al. Endothelin-1, but not angiotensin II, induces afferent arteriolar myosin diphosphorylation as a potential contributor to prolonged vasoconstriction. 2015; 87(2): 370–81. © International Society of Nephrology.
